# Fluorosalan (USAN)
KEGG drug D04222
Also called: Flusalan (INN)

Properties:
  Formula: C14H8Br2F3NO2
  Exact mass: 436.8874
  Mol weight: 439.02

Efficacy:
  Disinfectant

Cross-references:
  CAS: 4776-06-1
  PubChem: 47206168
  LigandBox: D04222
  J-GLOBAL: J10.960F
